Reactions and enzymes of one metabolic pathway
- IMP dehydrogenase (EC 1.1.1.205) [Homo sapiens IMPDH1, IMPDH2; Mus musculus Impdh1, Impdh2; Saccharomyces cerevisiae S288C IMD1, IMD2, IMD3, IMD4; Escherichia coli K-12 guaB; Arabidopsis thaliana IMPDH, At1g16350; Bacillus subtilis subsp. subtilis str. 168 guaB]: IMP + NAD+ + H2O = XMP + NADH + H+
   note: natural substrates
   ids: KEGG R01130; MetaCyc IMP-DEHYDROG-RXN; SABIO-RK 128; BRENDA BR33666
- 5'-nucleotidase (EC 3.1.3.5) [Homo sapiens NT5C1A, NT5C1B, NT5C3A, NT5C3B, NT5C2, NT5E, ACP3; Mus musculus Nt5c1a, Nt5c1b, Nt5c3a, Nt5c3b, Nt5c2, Nt5e, Acp3; Saccharomyces cerevisiae S288C SMN1; Escherichia coli K-12 nagD, surE, ushA, yjjG, yrfG; Bacillus subtilis subsp. subtilis str. 168 yfkN, suhB, yutF]: XMP + H2O = xanthosine + phosphate
   note: natural substrates
   ids: KEGG R02719; MetaCyc XMPXAN-RXN; SABIO-RK 129; BRENDA BS383410
- purine-nucleoside phosphorylase (EC 2.4.2.1) [Homo sapiens LACC1, PNP; Mus musculus Lacc1, Pnp; Saccharomyces cerevisiae S288C PNP1; Escherichia coli K-12 deoD, pgeF, ppnP, xapA; Bacillus subtilis subsp. subtilis str. 168 deoD, pgeF, punA]: xanthosine + phosphate = alpha-D-ribose 1-phosphate + xanthine
   note: natural substrates
   ids: KEGG R02297; MetaCyc XANTHOSINEPHOSPHORY-RXN; BRENDA BS323174
- xanthine dehydrogenase (EC 1.17.1.4) [Homo sapiens XDH; Mus musculus Xdh; Escherichia coli K-12 xdhA, xdhB; Arabidopsis thaliana XDH1, XDH2; Bacillus subtilis subsp. subtilis str. 168 pucA, pucC, pucD, pucE]; xanthine oxidase (EC 1.17.3.2) [Homo sapiens XDH; Mus musculus Xdh]: xanthine + NAD+ + H2O = urate + NADH + H+
   note: natural substrates
   ids: KEGG R02103; MetaCyc RXN0-901; SABIO-RK 196; BRENDA BR48027
Gene names in square brackets are Swiss-Prot proteins with that EC number.

Pathway: inosine 5'-phosphate degradation (MetaCyc pathway; reactions matched in BKMS-react)